Neomycin sulfate (USP)
KEGG drug D01618
Also called: Fradiomycin sulfate (JP19); Mycifradin (TN); Neo-fradin (TN); Sofratulle (TN)

## Efficacy
- Antibacterial, Protein biosynthesis inhibitor

## Targets
- 30S ribosomal subunit

## Pathways of the targets
- Ribosome (ko03010)

## Class
- Antibacterial
- DG01447  Aminoglycoside antibiotic

## Classification
- Anatomical Therapeutic Chemical (ATC) classification > A ALIMENTARY TRACT AND METABOLISM > A01 STOMATOLOGICAL PREPARATIONS > A01A STOMATOLOGICAL PREPARATIONS > A01AB Antiinfectives and antiseptics for local oral treatment > A01AB08 Neomycin
- Anatomical Therapeutic Chemical (ATC) classification > A ALIMENTARY TRACT AND METABOLISM > A07 ANTIDIARRHEALS, INTESTINAL ANTIINFLAMMATORY/ANTIINFECTIVE AGENTS > A07A INTESTINAL ANTIINFECTIVES > A07AA Antibiotics > A07AA01 Neomycin
- Anatomical Therapeutic Chemical (ATC) classification > B BLOOD AND BLOOD FORMING ORGANS > B05 BLOOD SUBSTITUTES AND PERFUSION SOLUTIONS > B05C IRRIGATING SOLUTIONS > B05CA Antiinfectives > B05CA09 Neomycin
- Anatomical Therapeutic Chemical (ATC) classification > D DERMATOLOGICALS > D06 ANTIBIOTICS AND CHEMOTHERAPEUTICS FOR DERMATOLOGICAL USE > D06A ANTIBIOTICS FOR TOPICAL USE > D06AX Other antibiotics for topical use > D06AX04 Neomycin
- Anatomical Therapeutic Chemical (ATC) classification > J ANTIINFECTIVES FOR SYSTEMIC USE > J01 ANTIBACTERIALS FOR SYSTEMIC USE > J01G AMINOGLYCOSIDE ANTIBACTERIALS > J01GB Other aminoglycosides > J01GB05 Neomycin
- Anatomical Therapeutic Chemical (ATC) classification > R RESPIRATORY SYSTEM > R02 THROAT PREPARATIONS > R02A THROAT PREPARATIONS > R02AB Antibiotics > R02AB01 Neomycin
- Anatomical Therapeutic Chemical (ATC) classification > S SENSORY ORGANS > S01 OPHTHALMOLOGICALS > S01A ANTIINFECTIVES > S01AA Antibiotics > S01AA03 Neomycin
- Anatomical Therapeutic Chemical (ATC) classification > S SENSORY ORGANS > S02 OTOLOGICALS > S02A ANTIINFECTIVES > S02AA Antiinfectives > S02AA07 Neomycin
- Anatomical Therapeutic Chemical (ATC) classification > S SENSORY ORGANS > S03 OPHTHALMOLOGICAL AND OTOLOGICAL PREPARATIONS > S03A ANTIINFECTIVES > S03AA Antiinfectives > S03AA01 Neomycin
- USP drug classification > Antibacterials > Aminoglycosides > Neomycin
- Therapeutic category of drugs in Japan > 2  Agents affecting individual organs > 26  Epidermides > 263  Suppurative dermatosis agents > 2634  Antibiotics for external use
- Therapeutic category of drugs in Japan > 2  Agents affecting individual organs > 27  Dental preparations > 276  Antibiotics > 2760  Antibiotics
- Risk category of Japanese OTC drugs > Second-class OTC drugs > Inorganic and organic chemicals > Fradiomycin
- Drug groups > Antibacterial > DG01447  Aminoglycoside antibiotic > DG00003  Neomycin
- Drug classes > Antibacterial > DG01447  Aminoglycoside antibiotic
- Antimicrobials > Antibacterials > Protein biosynthesis inhibitor > Aminoglycoside
- Drugs listed in the Japanese Pharmacopoeia > Chemicals

## Comment
- Therapeutic category: 2634 2760
- ATC code: A01AB08 A07AA01 B05CA09 D06AX04 J01GB05 R02AB01 S01AA03 S02AA07 S03AA01
- Chemical structure group: DG00003
- Product (DG00003): D01618<JP/US>
- Product (mixture): D02139<US> D02531<US> D04246<JP> D04250<JP> D04699<JP> D04753<JP> D04755<JP> D04795<JP/US> D04796<JP> D04806<JP> D11096<US> D11177<US> D11855<US> D12134<US> D12135<US>

## Cross-references
- CAS: 1405-10-3
- PubChem: 7848681
- ChEBI: 31635
- J-GLOBAL: J300.828B
